oleate biosynthesis
Source: HumanCyc, through Pathway Commons. Organism: Homo sapiens.
Genes (6): ACOT1, ACOT2, ACOT4, FADS6, SCD, SCD5
Small molecules (4): coenzyme A(4-); oleate; oleoyl-CoA(4-); stearoyl-CoA(4-)
Pathway Commons derived these pairs by rule from the database's reactions. Any PMIDs belong to those reactions, and may not test the pair.

Network:
- FADS6 catalyses a step that precedes the step catalysed by ACOT1, ACOT2, ACOT4 [PMID 16940157].
- Each of SCD, SCD5 catalyses a step that precedes the step catalysed by ACOT1, ACOT4 [PMID 16940157]; ACOT2 [PMID 8076640, 9153233, 9620315, 10092594, 10578051, 10817395 and 6 more].
- oleoyl-CoA(4-) is consumed under control of ACOT1, ACOT2, ACOT4 [PMID 16940157].
- stearoyl-CoA(4-) is consumed under control of FADS6; SCD5 [PMID 7909540, 10229681, 15610069, 15907797]; SCD [PMID 7909540, 10229681, 14967823, 15610069, 15907797].
- oleoyl-CoA(4-) is used to produce coenzyme A(4-), oleate.
- stearoyl-CoA(4-) is used to produce oleoyl-CoA(4-).
- ACOT1 controls production of oleate [PMID 16940157]; coenzyme A(4-) [PMID 11696000, 15638818, 16423998, 16934754, 16940157, 19170545 and 7 more].
- ACOT2 controls production of oleate [PMID 16940157]; coenzyme A(4-) [PMID 9153233, 10092594, 10578051, 10817395, 10944470, 11013297 and 9 more].
- ACOT4 controls production of oleate [PMID 16940157]; coenzyme A(4-) [PMID 9153233, 10092594, 10578051, 10817395, 10944470, 11013297 and 6 more].
- Each of FADS6, SCD, SCD5 controls production of oleoyl-CoA(4-).